Target: NAA16
Organism: Homo sapiens
Identifier: Q6N069
Protein name: N-alpha-acetyltransferase 16, NatA auxiliary subunit

Regulation collected from pathway and interaction resources:
1. Signalling regulators without a cited paper, each activates NAA16: NEK6 [Wang]
2. Binding partners, no direction known: NAA10 [HINT, HPRD, IntAct; PMID 19480662, 33961781]; NAA11 [HINT, HPRD; PMID 19480662, 33961781]

Intercellular roles and location: intracellular